A drug group

[Class]
* Neuropsychiatric agent
* DG01659  Selective serotonin reuptake inhibitor (SSRI)
* Metabolizing enzyme substrate
* DG01642  CYP2C9 substrate
* DG01644  CYP2D6 substrate
* Metabolizing enzyme inhibitor
* DG01933  CYP2C19 inhibitor
* DG01645  CYP2D6 inhibitor
* DG02852  CYP3A/CYP3A4 inhibitor
* Transporter inhibitor
* DG01622  ABCB1 inhibitor

This drug group is Fluoxetine.
KEGG drug group DG00942

[Members]
* D00326  Fluoxetine (USAN/INN)
* D00823  Fluoxetine hydrochloride (JAN/USP)  <US>

[Comment]
* ATC code: N06AB03
